Possible Homo sapiens genes, matched automatically to the figure's text: CSF3, SLC1A5, GLS

Caption: Effects of glutamine metabolism inhibitors on immune response. Glutamine antimetabolites L-DON and JHU-083 can inhibit glutamine metabolism, glycolysis, and OXPHOS in tumor cells, and comprehensively disintegrate the energy metabolism of tumors (①). Glutamine antimetabolites directly modulate the metabolism of CD8+CTLs to promote a long-lasting, activated, memory-like phenotype; enhance cytokine production; and inhibit exhaustion and apoptosis (②). Glutamine antimetabolites inhibit the generation and recruitment of MDSCs and induce the differentiation of MDSCs and TAMs into pro-inflammatory TAMs by suppressing the secretion of CSF3 (③). Glutamine antimetabolites inhibit the expression of IDO in tumor and myeloid derived cells; reduce the levels of kynurenine; and enhance anti-tumor immune response (④). Glutamine antimetabolites inhibit the HBP metabolic pathway; decrease the levels of hyaluronan; change the mechanical properties of the ECM; improve the immunosuppressive TME and enhance the anti-tumor immune response (⑤). Glutamine uptake inhibitor V-9302 has distinct effects on the differentiation of T cell subsets, favoring CD4+Th1 and CD8+CTL but reducing the levels of Treg cells (⑥, ⑧). Glutaminase inhibitor CB-839 enhances the activation of CD4 + Th1 and CD8 + CTL but suppress the differentiation of CD4+Th17 cells (⑦, ⑧)
Paper: Reprogramming of glutamine metabolism and its impact on immune response in the tumor microenvironment. Guofeng Ma, et al. Cell Commun Signal. 2022;20:114. PMC9327201, F4
Pathway figure: Reprogramming of glutamine metabolism and its impact on immune response in the tumor microenvironment
